Equation: 2 glyoxylate + H(+) = 2-hydroxy-3-oxopropanoate + CO2
Left side:
- 2 x glyoxylate: CHEBI:36655; formula C2HO3, charge -1; SMILES O=CC(=O)[O-]
- H(+) [hydron]: CHEBI:15378; formula H, charge 1; SMILES [H+]
Right side:
- 2-hydroxy-3-oxopropanoate: CHEBI:57978; formula C3H3O4, charge -1; SMILES O=CC(O)C(=O)[O-]
- CO2 [carbon dioxide]: CHEBI:16526; formula CO2, charge 0; SMILES O=C=O
Reaction SMILES (left to right): [H]C(=O)C(=O)[O-].[H]C(=O)C(=O)[O-].[H+]>>[H]C(=O)C(O)C(=O)[O-].O=C=O
Status: approved, chemically balanced.
Specific form of: a 2-oxocarboxylate + H(+) = an aldehyde + CO2 (RHEA:11628)

Enzymes curated in Swiss-Prot (2 proteins, 2 organisms):
- Escherichia coli (strain K12): gcl (P0AEP7)
- Escherichia coli O157:H7: gcl (P0AEP8)

Literature: PMID:15709735, PMID:13363977, PMID:15501823, PMID:14257608, PMID:18176558, PMID:19476486

Enzyme classification: EC 4.1.1.47, tartronate-semialdehyde synthase
Gene Ontology function: GO:0009028 tartronate-semialdehyde synthase activity
Cross-references: EcoCyc GLYOCARBOLIG-RXN; MetaCyc GLYOCARBOLIG-RXN; M-CSA M0298; KEGG R00013
Rhea entry RHEA:10136.
